Caption: Phosphorylation of DLP1 and their effects on mitochondrial morphology and mitochondrial and cellular functions in cardiomyocytes: (A) DLP1 phosphorylation at S616 and S637 and their potential upstream signaling under AR stimulation. The upstream AR subtype(s) of each enzyme is(are) also shown. Dotted lines indicate the pathways reported in non-cardiac cells, but not yet tested in CMs. PP2A, Protein phosphatase 2; CaN, calcineurin. (B) Schematic diagram of DLP1 phosphorylation at S616 and S637 by AR signaling and their effects on mitochondrial morphology as well as mitochondrial and cellular functions in CMs. Dotted lines indicate the pathways reported in non-cardiac cells. If the functional effect of the signaling pathway has not yet been tested in CMs, question mark “?” is shown. The effects of CaN, CaMKII, and PKD are extracted from the following publications [,,].
Paper: Adrenergic Regulation of Drp1-Driven Mitochondrial Fission in Cardiac Physio-Pathology. Bong Sook Jhun, et al. Antioxidants (Basel). 2018 Dec;7(12):195. PMC6316402, F3
Pathway figure: Phosphorylation of DLP1 and their effects on mitochondrial morphology and mitochondrial and cellular functions in cardiomyocytes: (A) DLP1 phosphorylation at S616 and S637 and their potential upstream signaling under AR stimulation
